Reaction: NADH (MNXM10) + 2 H(+) (MNXM1) + riboflavin (MNXM270) = 4a,5-dihydroriboflavin (MNXM727501) + NAD(+) (MNXM8)
Mass and charge balanced.
Compounds:
- NADH (MNXM10; chebi:57945), C21H27N7O14P2, charge -2, SMILES NC(=O)C1=CN([C@@H]2O[C@H](COP(=O)([O-])OP(=O)([O-])OC[C@H]3O[C@@H](N4C=NC5=C4N=CN=C5N)[C@H](O)[C@@H]3O)[C@@H](O)[C@H]2O)C=CC1
- H(+) (MNXM1; mnx:PROTON), H, charge 1, SMILES [H+]
- riboflavin (MNXM270; chebi:57986), C17H19N4O6, charge -1, SMILES CC1=C(C)C=C2C(=C1)N=C1C(=O)[N-]C(=O)N=C1N2C[C@H](O)[C@H](O)[C@H](O)CO
- 4a,5-dihydroriboflavin (MNXM727501; chebi:8798), C17H22N4O6, charge 0, SMILES CC1=C(C)C=C2C(=C1)NC1C(=O)NC(=O)N=C1N2C[C@H](O)[C@H](O)[C@H](O)CO
- NAD(+) (MNXM8; chebi:57540), C21H26N7O14P2, charge -1, SMILES NC(=O)C1=CC=C[N+]([C@@H]2O[C@H](COP(=O)([O-])OP(=O)([O-])OC[C@H]3O[C@@H](N4C=NC5=C4N=CN=C5N)[C@H](O)[C@@H]3O)[C@@H](O)[C@H]2O)=C1

The same reaction in each source database:
- BiGG: Nicotinamide adenine dinucleotide + Reduced riboflavin = H+ + Nicotinamide adenine dinucleotide - reduced + Riboflavin C17H20N4O6
- SABIO-RK: NADH + H+ + Riboflavin = NAD+ + Reduced riboflavin
- ModelSEED: NADH + 2 H+ + Riboflavin = NAD + Reduced riboflavin
- VMH: h + Nicotinamide adenine dinucleotide - reduced + Riboflavin => Nicotinamide adenine dinucleotide + Reduced riboflavin

Names: Flavin reductase (NAD); reduced-riboflavin:NAD+ oxidoreductase; Fre; NAD(P)H-FMN reductase (ambiguous); NAD(P)H-dependent FMN reductase (ambiguous); NAD(P)H2 dehydrogenase (FMN) (ambiguous); NAD(P)H2:FMN oxidoreductase (ambiguous); NAD(P)H:FMN oxidoreductase (ambiguous); NAD(P)H:flavin oxidoreductase (ambiguous); R09750; flavin mononucleotide reductase (ambiguous); flavin reductase (NAD); flavine mononucleotide reductase (ambiguous); riboflavin mononucleotide (reduced nicotinamide adenine dinucleotide (phosphate)) reductase; riboflavin mononucleotide reductase (ambiguous); riboflavin reductase [NAD(P)H]; riboflavin:NAD(P)+ oxidoreductase; riboflavine mononucleotide reductase (ambiguous); phenol 2-monooxygenase (NADPH); flavin reductase (NADPH); flavin reductase (NADH)
EC numbers: 1.14.13; 1.14.13.7 (phenol 2-monooxygenase (NADPH)); 1.5.1; 1.5.1.30 (flavin reductase (NADPH)); 1.5.1.36 (flavin reductase (NADH)); 1.5.1.41 (riboflavin reductase [NAD(P)H])
Source identifiers: BiGG FLVRx, SABIO-RK 7291, ModelSEED rxn08521, VMH FLVRx
MetaNetX MNXR153584
